carboxycinnamic acid bishydroxamide
Homo sapiens, Comparative Toxicogenomics Database, MeSH C111238

Carboxycinnamic acid bishydroxamide results in increased cleavage of protein:
- BID, CASP2, CASP3, CASP7, CASP8, CASP9, PARP1 (PMID 15897598)

Carboxycinnamic acid bishydroxamide results in increased expression of protein:
- BAX, CDKN1A, RB1 (PMID 15897598)

Carboxycinnamic acid bishydroxamide results in decreased expression of protein:
- BCL2, BCL2A1, BCL2L1 (PMID 15897598)

Effects on cell and tissue processes:
- Bortezomib promotes the reaction [carboxycinnamic acid bishydroxamide results in increased apoptotic process], in Colon, Cell Line, Tumor (PMID 15173094)
- Bortezomib promotes the reaction [carboxycinnamic acid bishydroxamide results in increased apoptotic process], in Stomach, Cell Line, Tumor (PMID 15173094)
- carboxycinnamic acid bishydroxamide results in increased apoptotic process, in Colon, Cell Line, Tumor (PMID 15173094)
- carboxycinnamic acid bishydroxamide results in increased apoptotic process, in Stomach, Cell Line, Tumor (PMID 15173094)
